EC 3.3.2.12: oxepin-CoA hydrolase

Reaction catalysed:
- 2-oxepin-2(3H)-ylideneacetyl-CoA + H2O = 3-oxo-5,6-dehydrosuberyl-CoA semialdehyde
Comments:
- The enzyme from Escherichia coli is a bifunctional fusion protein that also catalyzes EC 1.17.1.7.
- Combined the two activities result in a two-step conversion of oxepin-CoA to 3-oxo-5,6-dehydrosuberyl-CoA, part of an aerobic phenylacetate degradation pathway.
- The enzyme from Escherichia coli also exhibits enoyl-CoA hydratase activity utilizing crotonyl-CoA as a substrate.
- Formerly EC 3.7.1.16.
Class: Hydrolases (EC 3.-.-.-) > Acting on ether bonds (EC 3.3.-.-) > Ether hydrolases (EC 3.3.2.-)
Rhea reactions: 2-oxepin-2(3H)-ylideneacetyl-CoA + H2O = 3-oxo-5,6-dehydrosuberyl-CoA semialdehyde (RHEA:31755)
Pathways recorded on its proteins:
- Aromatic compound metabolism; phenylacetate degradation (1)

Swiss-Prot proteins (1 in 1 organisms):
- Escherichia coli (strain K12): paaZ (P77455)
